Corallotide biosynthetic gene cluster from Corallococcus exercitus (MIBiG BGC0003325)

Organism: Corallococcus exercitus (NCBI taxon 2316736)
Biosynthetic class: ribosomal, RiPP (RiPP type Graspetide; The specified core peptide is not the actual core peptide since leader cleavage site is unknown. It is rather the GluC-digested product characterized using a truncated precursor peptide containing the first 112 residues. Amino acid coordinates for crosslinks are based on the core peptide mentioned above.; precursor peptide HMI49_06370, core LADSFVKGKNDSLKNPDDGVIVKIVADDPLRGGGTTGGTSFKPP; other crosslink between residues 23 and 27 (Macrolactam/Isopeptide))
Locus: JABFJV010000022.1, positions 2534-6093. Evidence linking the locus to the compound: Heterologous expression [doi:10.1021/acschembio.5c00957]; In vitro expression [doi:10.1021/acschembio.5c00957]; Enzymatic assays [doi:10.1021/acschembio.5c00957]
Annotation: completeness unknown, quality questionable.

Compounds
- Corallotide: C916H1510N254O285S7, 20865.7764 Da; SMILES N[C@H](C(NC([C@@H](C)O)C(N[C@@H](CCC(N)=O)C(NC([C@H](CC)C)C(N[C@@H](CCCCN)C(N[C@@H](CO)C(N1CCC[C@H]1C(NC([C@@H](C)O)C(NCC(N[C@H](C(NC([C@H](CC)C)C(N[C@@H](CO)C(N[C@@H](CO)C(N[C@@H](CC(C)C)C(N[C@@H](CCCCN)C(NC([C@@H](C)O)C(N[C@H](C(N[C@@H](CC(C)C)C(N[C@@H](CCCCN)C(NC([C@@H](C)O)C(N[C@H](C(N[C@@H](CO)C(NC([C@@H](C)O)C(N[C@H](C(NCC(N[C@@H](CCCCN)C(N[C@H](C(N[C@@H](C(C)C)C(NCC(N[C@H](C(N2CCC[C@H]2C(N[C@H](C(N[C@@H](CC(C)C)C(N[C@@H](CCCCN)C(N[C@@H](CCCCN)C(N[C@H](C(N[C@@H](CC(C)C)C(N[C@@H](CCC(N)=O)C(NCC(N[C@H](C(N[C@H](C(N[C@@H](C(C)C)C(NCC(N[C@@H](CCCCN)C(N[C@@H](CC(C)C)C(NC([C@@H](C)O)C(N3CCC[C@H]3C(N[C@@H](CCC(N)=O)C(N[C@@H](CCC(N)=O)C(N[C@@H](CCCCN)C(N[C@@H](CC(N)=O)C(N[C@@H](CCC(N)=O)C(N[C@@H](CC(C)C)C(N[C@@H](CCCNC(N)=N)C(N[C@H](C(N[C@H](C(N[C@H](C(N[C@@H](CCC(O)=O)C(N[C@@H](CCC(N)=O)C(N[C@@H](C(C)C)C(N[C@@H](CCCCN)C(N[C@@H](CC(C)C)C(NC([C@@H](C)O)C(N4CCC[C@H]4C(N[C@@H](CCCCN)C(N[C@H](C(N[C@@H](CCCNC(N)=N)C(N[C@@H](CCC(O)=O)C(N[C@@H](CC(C)C)C(N[C@H](C(N[C@H](C(N[C@@H](CO)C(N[C@H](C(N[C@@H](C(C)C)C(N[C@@H](CCCCN)C(NCC(N[C@@H](CCCCN)C(N[C@@H](CC(N)=O)C(N[C@H](C(N[C@@H](CO)C(N[C@@H](CC(C)C)C(N[C@@H](CCCCN)C(N[C@@H](CC(N)=O)C(N5CCC[C@H]5C(N[C@H](C(N[C@H](C(NCC(N[C@@H](C(C)C)C(NC([C@H](CC)C)C(N[C@@H](C(C)C)C(N[C@@H](CCC(O)CNC(C[C@H]6C(N[C@H](C(N7CCC[C@H]7C(N[C@@H](CC(C)C)C(N[C@@H](CCCNC(N)=N)C(NCC(NCC(NCC(NC([C@@H](C)O)C(NC([C@@H](C)O)C(NCC(NCC(NC([C@@H](C)O)C(N[C@@H](CO)C(N[C@H](C(N[C@@H](CCCCN)C(N8CCC[C@H]8C(N9CCC[C@H]9C(N[C@H](C(N[C@H](C(N[C@@H](CO)C(NCC(N[C@H](C(N[C@@H](C(C)C)C(N[C@@H](CCC(O)CNC(C[C@H]%10C(N[C@H](C(N%11CCC[C@H]%11C(NC([C@@H](C)O)C(N[C@@H](CCCNC(N)=N)C(NCC(N[C@@H](CO)C(N[C@@H](CCCCN)C(N[C@@H](CC(C)C)C(N%12CCC[C@H]%12C(N[C@H](C(N[C@H](C(NC([C@@H](C)O)C(N%13CCC[C@H]%13C(N%14CCC[C@H]%14C(N[C@H](C(NCC(NCC(N[C@@H](CCCNC(N)=N)C(N[C@@H](C(C)C)C(N[C@@H](CCC(O)CNC(C[C@H]%15C(N[C@H](C(N%16CCC[C@H]%16C(NC([C@@H](C)O)C(NCC(NCC(N[C@@H](CC(C)C)C(N[C@@H](CCCCN)C(N[C@@H](CC(C)C)C(N%17CCC[C@@H]%17C(N[C@@H](C(N[C@@H](C(NC([C@H](C)O)C(N%18CCC[C@H]%18C(N%19CCC[C@H]%19C(N[C@H](CCCCN)C(N[C@@H](C(NCC(NCC(N[C@H](CC(C)C)C(N[C@H](C(C)C)C(N[C@H](CCC(O)CNC(C[C@@H]%20C(N[C@@H](C(N%21CCC[C@@H]%21C(NC([C@@H](C)O)C(N[C@@H](CCCNC(N)=N)C(NCC(N[C@@H](CO)C(N[C@@H](CCCCN)C(N[C@@H](CC(C)C)C(N%22CCC[C@H]%22C(N[C@H](C(N[C@@H](CC(C)C)C(N[C@@H](CCCCN)C(N%23CCC[C@H]%23C(N[C@@H](CC(C)C)C(N[C@H](C(NCC(NCC(NC([C@H](CC)C)C(N[C@@H](C(C)C)C(N[C@@H](CCC(O)CNC(C[C@H]%24C(N[C@@H](CO)C(N%25CCC[C@H]%25C(N[C@@H](C(C)C)C(O)=O)=O)=O)=O)=O)C(N[C@@H](C(C)C)C(N[C@@H](CCCCN)C(N[C@H](C(N%24)=O)CCSC)=O)=O)=O)=O)=O)=O)=O)=O)CC(O)=O)=O)=O)=O)=O)=O)CC(O)=O)=O)=O)=O)=O)=O)=O)=O)=O)=O)CC(O)=O)=O)=O)C(N[C@H](C(C)C)C(N[C@@H](C(N[C@@H](C(N%20)=O)CCSC)=O)CCSC)=O)=O)=O)=O)=O)=O)=O)CC(O)=O)=O)=O)=O)=O)=O)CC%26=CC=CC=C%26)=O)CC(O)=O)=O)=O)=O)=O)=O)=O)=O)=O)=O)CC(O)=O)=O)=O)C(NC([C@H](CC)C)C(N[C@@H](CCCNC(N)=N)C(N[C@H](C(N%15)=O)CCSC)=O)=O)=O)=O)=O)=O)=O)=O)CC(O)=O)=O)=O)=O)=O)CC%27=CC=CC=C%27)=O)CC(O)=O)=O)=O)=O)=O)=O)=O)=O)=O)=O)CC(O)=O)=O)=O)C(N[C@@H](C(C)C)C(N[C@H](C(N[C@H](C(N%10)=O)CCSC)=O)CCSC)=O)=O)=O)=O)C)=O)=O)=O)CC(O)=O)=O)C)=O)=O)=O)=O)CC%28=CC=CC=C%28)=O)=O)=O)=O)=O)=O)=O)=O)=O)=O)=O)=O)=O)CC(O)=O)=O)=O)C(NC([C@H](CC)C)C(N[C@@H](C(C)C)C(N[C@H](C(N6)=O)C)=O)=O)=O)=O)=O)=O)=O)=O)CC(O)=O)=O)CC(O)=O)=O)=O)=O)=O)=O)=O)CC(O)=O)=O)=O)=O)=O)=O)=O)CC%29=CC=CC=C%29)=O)=O)CC(O)=O)=O)C)=O)=O)=O)=O)C)=O)=O)=O)=O)=O)=O)=O)=O)=O)CC%30=CC=CC=C%30)=O)C)=O)CC(O)=O)=O)=O)=O)=O)=O)=O)=O)=O)=O)=O)=O)=O)=O)=O)CC(O)=O)=O)C)=O)=O)=O)=O)C)=O)=O)=O)=O)C)=O)=O)C)=O)=O)=O)C)=O)=O)=O)CC(O)=O)=O)=O)=O)C)=O)=O)=O)=O)C)=O)=O)=O)=O)=O)=O)=O)CC%31=CC=CC=C%31)=O)=O)=O)=O)=O)=O)=O)=O)=O)CCSC; structure evidence: Mass spectrometry [doi:10.1021/acschembio.5c00957]; MS/MS [doi:10.1021/acschembio.5c00957]; NMR [doi:10.1021/acschembio.5c00957]

References: doi:10.1021/acschembio.5c00957